MNXR145984: Phosphatidylglycerol phosphate phosphatase (n-C18:0)

Reaction: distearoyl phosphatidylglycerol (MNXM737492) + phosphate (MNXM9) = Phosphatidylglycerophosphate (dioctadecanoyl, n-C18:0) (MNXM739997) + H2O (WATER)
Mass and charge balanced.
Compounds:
- distearoyl phosphatidylglycerol (MNXM737492; chebi:61056), C42H83O10P, charge 0, SMILES CCCCCCCCCCCCCCCCCC(=O)OCC(COP(=O)(O)OCC(O)CO)OC(=O)CCCCCCCCCCCCCCCCC
- phosphate (MNXM9; chebi:43474), HO4P, charge -2, SMILES [H]OP(=O)([O-])[O-]
- Phosphatidylglycerophosphate (dioctadecanoyl, n-C18:0) (MNXM739997; biggM:pgp180), C42H82O13P2, charge -2, SMILES CCCCCCCCCCCCCCCCCC(=O)OCC(COP(=O)([O-])OCC(O)COP(=O)([O-])O)OC(=O)CCCCCCCCCCCCCCCCC
- H2O (WATER; mnx:WATER), H2O, charge 0, SMILES [H]O[H]
EC numbers: 3.1.3.27 (phosphatidylglycerophosphatase)

The same reaction in each source database:
- BiGG PGPP180 (Phosphatidylglycerol phosphate phosphatase (n-C18:0)): Phosphatidylglycerol (dioctadecanoyl, n-C18:0) + Phosphate = H2O H2O + Phosphatidylglycerophosphate (dioctadecanoyl, n-C18:0)
- BiGG PGPP180pp (Phosphatidylglycerol phosphate phosphatase (periplasm, n-C18:0)): Phosphatidylglycerol (dioctadecanoyl, n-C18:0) + Phosphate = H2O H2O + Phosphatidylglycerophosphate (dioctadecanoyl, n-C18:0)
- VMH PGPP180: Water + Phosphatidylglycerophosphate (dioctadecanoyl, n-C18:0) => hydrogenphosphate + Phosphatidylglycerol (dioctadecanoyl, n-C18:0)
